Relations of Homo sapiens formaldehyde in HumanCyc, through Pathway Commons
These relations were computed from reaction records, so a cited paper may support only one of the underlying steps.

formaldehyde is produced from 1-methyladenine; sarcosine zwitterion [PMID 10444331, 22825317].
formaldehyde reacts with tetrahydrofolyl-poly(glutamic acid) macromolecule.